Type: peptide

Targets:
NPFF1 receptor [NPFFR1] (agonist, full agonist; pKi 8.1-9.0; human; PMID 11024015, 17011599, 12421602)
NPFF2 receptor [NPFFR2] (agonist, full agonist; pKi 8.5-9.7; human; PMID 11024015, 12242085, 12421602)

Ligand: 1DMe